SLC10A1 (solute carrier family 10 (sodium/bile acid cotransporter family), member 1)
Signalling relations curated in SPIKE. Organism: Homo sapiens.

Upstream: HHEX regulates (effect not stated) SLC10A1 by transcription regulation [Denson 2000, PMID 10767553]